HexR regulon
Pseudomonas entomophila L48, RegPrecise 3

Biological process: Central carbohydrate metabolism
Effector: 2-keto-3-deoxy-6-phosphogluconate
Regulator family: RpiR
Regulator locus tag: PSEEN4406
Regulog: HexR - Pseudomonadaceae
Regulator type: Transcription factor
Regulation mode: repressor (activator)
Size: 9 genes in 4 operons
Method: comparative genomics reconstruction; positions are relative to the first gene's start codon

Regulated operons:
Operon hexR
  Site: ATGTAGT-(7)-ACAACAT at -138 (score 7.8)
  hexR (PSEEN4406): Central carbohydrate metabolism transcription regulator HexR, RpiR family
Operon edd-glk-gltR-gltS
  Sites: TTGTTGT-(7)-ACAAGAT at -204 (score 7.5); ATTTTGT-(8)-ACAACGA at -141 (score 7)
  edd (PSEEN4417): Phosphogluconate dehydratase (EC 4.2.1.12)
  glk (PSEEN4416): Glucokinase (EC 2.7.1.2)
  gltR (PSEEN4415): DNA-binding response regulator GltR, controls specific porins for the entry of glucose
  gltS (PSEEN4414): Integral membrane sensor signal transduction histidine kinase (EC 2.7.13.3), glucose catabolism cluster
Operon gapA
  Sites: TCGTTGT-(8)-ACAAAAT at -146 (score 7); ATCTTGT-(7)-ACAACAA at -83 (score 7.5)
  gapA (PSEEN4418): NAD-dependent glyceraldehyde-3-phosphate dehydrogenase (EC 1.2.1.12)
Operon zwf-pgl-eda
  Site: ATGTTGT-(7)-ACTACAT at -85 (score 7.8)
  zwf (PSEEN4405): Glucose-6-phosphate 1-dehydrogenase (EC 1.1.1.49)
  pgl (PSEEN4404): 6-phosphogluconolactonase (EC 3.1.1.31), eukaryotic type
  eda (PSEEN4403): 4-Hydroxy-2-oxoglutarate aldolase (EC 4.1.3.16) / 2-dehydro-3-deoxyphosphogluconate aldolase (EC 4.1.2.14)
